small nucleolar RNA SNORA10/64
KEGG ortholog K14924
Symbol: SNORA10_64

[Genes in model organisms]
  Homo sapiens (human): SNORA10B, 124900237, 124900322, 124900557, SNORA64, SNORA10
  Mus musculus (house mouse): Snora64, Gm26418
  Rattus norvegicus (rat): Snora64, 120102004
